Caption: In the cytosol, the enzyme ACVS (ACVS-OH) is activated by a PPTase into ACVS-SH. The active enzyme produces ACV from the three precursor molecules AAA, L-cysteine and L-valine. IPNS subsequently converts ACV into the β-lactam IPN, which is transported into peroxisomes. In this organelle PAA is activated by PCL into phenylacetyl CoA (PA-CoA), which is used by IAT to synthesize PenG from IPN. PenG is exported from the organelle and ultimately secreted into the medium. The precursors and intermediates of PenG biosynthesis pathway are boxed.
Paper: An Engineered Yeast Efficiently Secreting Penicillin. Loknath Gidijala, et al. PLoS One. 2009;4(12):e8317. PMC2789386, F1
Pathway figure: An Engineered Yeast Efficiently Secreting Penicillin
